Asf1a (MGI:MGI:1913653)
GO-CAM causal activity model. Organism: Mus musculus.

Annotated activities:
- Asf1a has chromatin binding [PMID 24105743]
- Asf1a has histone binding [GO_REF:0000008]
- Asf1a acts causally upstream of or within nucleosome assembly [GO_REF:0000008]
- Asf1a acts causally upstream of or within DNA repair [GO_REF:0000008]
- Asf1a acts causally upstream of or within osteoblast differentiation [PMID 22705305]
- Asf1a acts causally upstream of or within muscle cell differentiation [PMID 21493898]